Organism: Homo sapiens
EC: 2.1.2.9

Function
Formylates methionyl-tRNA in mitochondria. A single tRNA(Met) gene gives rise to both an initiator and an elongator species via an unknown mechanism (By similarity).

Reactions catalysed
10-Formyltetrahydrofolate + L-Methionyl-tRNA(Met) => Tetrahydrofolic acid + N-formylmethionyl-tRNA(fMet)

Enzyme or complex: Methionyl-tRNA formyltransferase, mitochondrial (MTFMT, UniProt Q96DP5)